# Collagen type XI trimer variant 2
Organism: Homo sapiens
Complex Portal accession: CPX-1751
Also called: Type XI collagen variant 2
Assembly: Heterotrimer

Form the fibrils of tendon, ligaments and bones, also present in skin. In bones the fibrils are mineralized with calcium hydroxyapatite. Located within heterotypic fibrils and might actually constitute the core of fibrils. May play an important role in fibrillogenesis by controlling lateral growth of collagen II fibrils.

Properties: Triple-helices consisting of about 1000 amino acids per chain forming a coiled coil structure. Each polypeptide forms a left-handed helix in which every third residue, glycine, comes into the center of the superhelix. Propeptides (telopeptides) at both ends of the molecular precursor undergo highly complex fibrillogenesis.

Gene Ontology: collagen type XI trimer (GO:0005592); extracellular matrix structural constituent (GO:0005201); extracellular matrix (GO:0031012)

Components:
COL5A2 (Collagen alpha-2(V) chain, UniProt P05997), 1 copy
COL11A1 (Collagen alpha-1(XI) chain, UniProt P12107), 2 copies

Evidence: biological system reconstruction evidence based on inference from background scientific knowledge used in manual assertion (ECO:0005547)
References: PMID 17876790, PMID 1916105